Reaction: UDP + beta-D-Gal-(1->4)-alpha-D-GlcNAc-diphospho-ditrans,octacis-undecaprenol + H(+) = UDP-alpha-D-galactose + N-Acetyl-D-glucosaminyldiphosphoundecaprenol
Mass and charge balanced.

The same reaction in each source database:
- KEGG: UDP-alpha-D-galactose + N-Acetyl-D-glucosaminyldiphosphoundecaprenol <=> UDP + beta-D-Gal-(1->4)-alpha-D-GlcNAc-diphospho-ditrans,octacis-undecaprenol

Names: UDP-alpha-D-galactose:N-acetyl-alpha-D-glucosaminyl-diphospho-ditrans,octacis-undecaprenol beta-1,4-galactosyltransferase; UDP-Gal:alpha-D-GlcNAc-diphosphoundecaprenol beta-1,4-galactosyltransferase
EC numbers: 2.4.1.304 (UDP-Gal:alpha-D-GlcNAc-diphosphoundecaprenol beta-1,4-galactosyltransferase)
Source identifiers: KEGG R10433
MetaNetX MNXR196358
